ribonuclease P protein component, mitochondrial
KEGG ortholog K14533
Symbol: RPM2
EC: 3.1.26.5

[Functional classification]
- KEGG Orthology (KO) > Brite Hierarchies > Protein families: genetic information processing > Transfer RNA biogenesis
- KEGG Orthology (KO) > Brite Hierarchies > Protein families: genetic information processing > Mitochondrial biogenesis
- Enzymes > 3. Hydrolases > 3.1  Acting on ester bonds > 3.1.26  Endoribonucleases producing 5'-phosphomonoesters > 3.1.26.5  ribonuclease P
- Transfer RNA biogenesis > Eukaryotic type > 5'processing factors > Ribonucrease P
- Mitochondrial biogenesis > Mitochondrial DNA transcription, translation, and replication factors > Mitochondrial transcription and translation factors > Mitochondrial ribonuclease P

[Genes in model organisms]
- Saccharomyces cerevisiae (budding yeast): RPM2

[Cross-references]
- GO: 0004526

[References]
- Stribinskis V and Ramos KS. Rpm2p, a protein subunit of mitochondrial RNase P, physically and genetically interacts with cytoplasmic processing bodies. Nucleic Acids Res 35:1301-11 (2007) doi:10.1093/nar/gkm023
